EC 3.1.1.15: L-arabinonolactonase (BRENDA)
BRENDA pathways: d-xylose degradation; degradation of pentoses
KEGG pathways: Ascorbate and aldarate metabolism; Pentose and glucuronate interconversions
MetaCyc pathways: D-xylose degradation III; D-xylose degradation VI; L-arabinose degradation III; L-arabinose degradation IV; L-arabinose degradation V

Pedrosa, F.O.; Zancan, G.T. L-Arabinose metabolism in Rhizobium japonicum (1974), J. Bacteriol., 119, 336-338.
Organisms: Bradyrhizobium japonicum
Natural substrates and products: L-arabinono-1,4-lactone + H2O -> ?
Substrates and products: L-arabinono-1,4-lactone + H2O -> L-arabinonate

Novick, N.J.; Tyler, M.E. L-Arabinose metabolism in Azospirillum brasiliense (1982), J. Bacteriol., 149, 364-367.
Organisms: Azospirillum brasilense
Natural substrates and products: L-arabinono-1,4-lactone + H2O -> ?
Substrates and products: L-arabinono-1,4-lactone + H2O -> L-arabinonate
Specific activity: 0.013 µmol/min/mg

Dilworth, M.J.; Arwas, R.; McKay, I.A.; Saroso, S.; Glenn, A.R. Pentose metabolism in Rhizobium leguminosarum MNF300 and in cowpea Rhizobium NGR234 (1986), J. Gen. Microbiol., 132, 2733-2742.
Organisms: Rhizobium leguminosarum, Rhizobium leguminosarum MNF300
Natural substrates and products: L-arabinono-1,4-lactone + H2O -> ? [Rhizobium leguminosarum, Rhizobium leguminosarum MNF300]
Substrates and products: L-arabinono-1,4-lactone + H2O -> L-arabinonate [Rhizobium leguminosarum, Rhizobium leguminosarum MNF300]

Weimberg, R.; Doudoroff, M. The oxidation of L-arabinose by Pseudomonas saccharophila (1955), J. Biol. Chem., 217, 607-624.
Organisms: Pelomonas saccharophila
Natural substrates and products: L-arabinono-1,4-lactone + H2O -> ?
Substrates and products: L-arabinono-1,4-lactone + H2O -> L-arabinonate

Watanabe, S.; Shimada, N.; Tajima, K.; Kodaki, T.; Makino, K. Identification and Characterization of L-Arabonate Dehydratase, L-2-Keto-3-deoxyarabonate Dehydratase, and L-Arabinolactonase Involved in an Alternative Pathway of L-Arabinose Metabolism: Novel Evolution ary Insight into Sugar Metabolism (2006), J. Biol. Chem., 281, 33521-33536.
Organisms: Azospirillum brasilense
Natural substrates and products: L-arabino-gamma-lactone + H2O -> L-arabinonate
Cloning: pQE-80L used for plasmid vector
Names used: L-arabinolactonase

Sutter, J.; Johnsen, U.; Schönheit, P. Characterization of a pentonolactonase involved in D-xylose and L-arabinose catabolism in the haloarchaeon Haloferax volcanii (2017), FEMS Microbiol. Lett., 364, fnx140 .
Organisms: Haloferax volcanii, Haloferax volcanii ATCC 29605, Haloferax volcanii DSM 3757
Protein: xacC (D4GP31) [Haloferax volcanii, Haloferax volcanii ATCC 29605]
Natural substrates and products: L-arabinono-1,4-lactone + H2O -> L-arabinonate + H+ [Haloferax volcanii, Haloferax volcanii DSM 3757, Haloferax volcanii ATCC 29605]
Substrates and products: D-galactono-gamma-lactone + H2O -> ? [Haloferax volcanii, Haloferax volcanii DSM 3757, Haloferax volcanii ATCC 29605]; D-glucono-delta-lactone + H2O -> ? [Haloferax volcanii, Haloferax volcanii DSM 3757, Haloferax volcanii ATCC 29605]; D-xylono-gamma-lactone + H2O -> xylonate [Haloferax volcanii, Haloferax volcanii DSM 3757, Haloferax volcanii ATCC 29605]; L-arabinono-1,4-lactone + H2O -> L-arabinonate [Haloferax volcanii, Haloferax volcanii DSM 3757, Haloferax volcanii ATCC 29605]
Metals and ions: CoCl2 (1 mM, 150% compared to activity with 1 mM MgCl2) [Haloferax volcanii]; FeCl2 (1 mM, 21% compared to activity with 1 mM MgCl2) [Haloferax volcanii]; KCl (the enzyme showed the highest activity at about 1 M KCl and requires divalent cations for activity) [Haloferax volcanii]; MgCl2 (Km: 0.2 mM) [Haloferax volcanii]; MnCl2 (1 mM, 86% compared to activity with 1 mM MgCl2) [Haloferax volcanii]; NiCl2 (1 mM, 21% compared to activity with 1 mM MgCl2) [Haloferax volcanii]; ZnCl2 (1 mM, 14% compared to activity with 1 mM MgCl2) [Haloferax volcanii]
KM: 10.9 mM for D-xylono-gamma-lactone (pH 7.5, 42°C) [Haloferax volcanii]; 37.1 mM for L-arabinono-1,4-lactone (pH 7.5, 42°C) [Haloferax volcanii]
kcat/KM: 10.74 mM-1 s-1 for L-arabinono-1,4-lactone (pH 7.5, 42°C) [Haloferax volcanii]; 20.96 mM-1 s-1 for D-xylono-gamma-lactone (pH 7.5, 42°C) [Haloferax volcanii]
Function: metabolism (the enzyme is involved in the oxidative pathway of L-arabinose degradation to alpha-ketoglutarate) [Haloferax volcanii]
Expression: up-regulated (the enzyme is transcriptionally upregulated by both D-xylose and L-arabinose mediated by the pentose-specific regulator XacR) [Haloferax volcanii]
Molecular weight: 28000 Da (gel filtration) [Haloferax volcanii]
pH optimum: 7.5 (assay at) [Haloferax volcanii]
Temperature optimum: 42 °C (assay at) [Haloferax volcanii]
Names used: XacC [Haloferax volcanii]